Nimustine
Homo sapiens, Comparative Toxicogenomics Database, MeSH D015376

Nimustine results in increased expression of mRNA:
- ABCC1, GCLC (PMID 9393752)
- BCL2L11, FASLG (PMID 26418950)
- FOSL1 (PMID 22609303)
- MGMT (PMID 15481722)
- TREX1 (PMID 23578789)
- XPC (PMID 18089819)

Nimustine results in increased expression of protein:
- ABCC1 (PMID 9393752)
- BCL2L11 (PMID 26418950)
- FOSL1 (PMID 22609303)
- FXN (PMID 23418481)
- TREX1 (PMID 23578789)

Nimustine results in increased phosphorylation of protein:
- H2AX, MAPK1, MAPK3 (PMID 26418950)
- CHEK1 (PMID 22609303)
- JUN (PMID 23578789)

Nimustine results in increased cleavage of protein:
- CASP3, CASP8, CASP9 (PMID 26418950)

Interactions in context:
- [Nimustine results in increased expression of ABCC1 protein] which results in increased transport of Leukotriene C4 (PMID 9393752)
- BCL2L11 mutant form inhibits the reaction [Nimustine results in increased cleavage of CASP9 protein] (PMID 26418950)
- pyrazolanthrone inhibits the reaction [Nimustine results in increased expression of BCL2L11 mRNA] (PMID 26418950)
- FOSL1 protein affects the reaction [Nimustine results in increased phosphorylation of CHEK1 protein] (PMID 22609303)
- TP53 affects the reaction [Nimustine results in increased expression of DDB2 mRNA] (PMID 18089819)
- ERCC4 protein results in decreased susceptibility to Nimustine (PMID 26418950)
- pyrazolanthrone inhibits the reaction [Nimustine results in increased expression of FASLG mRNA] (PMID 26418950)
- FOS mutant form inhibits the reaction [Nimustine results in increased expression of TREX1 mRNA] (PMID 23578789)
- FOS protein results in decreased susceptibility to Nimustine (PMID 26418950)
- FOSL1 protein affects the susceptibility to Nimustine (PMID 22609303)
- JUN mutant form inhibits the reaction [Nimustine results in increased expression of TREX1 mRNA] (PMID 23578789)
- Nimustine promotes the reaction [JUN protein binds to TREX1 promoter] (PMID 23578789)
- Dexamethasone promotes the reaction [MGMT protein results in decreased susceptibility to Nimustine] (PMID 15481722)
- MGMT protein results in decreased susceptibility to Nimustine (PMID 15809756)
- [Nimustine co-treated with Dexamethasone] results in increased expression of MGMT mRNA (PMID 15481722)
- [O(6)-benzylguanine results in decreased activity of MGMT protein] which results in increased susceptibility to Nimustine (PMID 12014639)
- [SP1 protein results in decreased susceptibility to Nimustine] which affects the expression of MGMT protein (PMID 29164620)
- SP1 protein results in decreased susceptibility to Nimustine (PMID 29164620)
- TAP1 protein affects the susceptibility to Nimustine (PMID 17523305)
- TP53 affects the reaction [Nimustine results in increased expression of XPC mRNA] (PMID 18089819)
- TP53 protein affects the susceptibility to Nimustine (PMID 15182437)
- TREX1 affects the susceptibility to Nimustine (PMID 23578789)

Effects on cell and tissue processes:
- BCL2L11 mutant form inhibits the reaction [Nimustine results in increased apoptotic process], in Brain, Cell Line, Tumor (PMID 26418950)
- Nimustine results in increased apoptotic process, in Neuroglia, Cell Line, Tumor (PMID 18089819)
- Nimustine results in increased apoptotic process, in Brain, Cell Line, Tumor (PMID 26418950)
- pifithrin promotes the reaction [Nimustine results in increased apoptotic process], in Brain, Cell Line, Tumor (PMID 26418950)
- pyrazolanthrone inhibits the reaction [Nimustine results in increased apoptotic process], in Brain, Cell Line, Tumor (PMID 26418950)
- U 0126 affects the reaction [Nimustine results in increased apoptotic process], in Brain, Cell Line, Tumor (PMID 26418950)
- Nimustine results in increased DNA catabolic process, in Neuroglia, Cell Line, Tumor (PMID 18089819)
- TP53 inhibits the reaction [Nimustine results in increased DNA catabolic process], in Neuroglia, Cell Line, Tumor (PMID 18089819)
- FOSL1 protein affects the reaction [Nimustine affects positive regulation of cell death], in Brain, Cell Line, Tumor (PMID 22609303)
- Nimustine affects positive regulation of cell death, in Brain, Cell Line, Tumor (PMID 22609303)
- FOSL1 protein affects the reaction [Nimustine affects regulation of cell cycle], in Brain, Cell Line, Tumor (PMID 22609303)
- Nimustine affects regulation of cell cycle, in Brain, Cell Line, Tumor (PMID 22609303)
